Module M25.11: polysaccharide biosynthetic process
Bacillus subtilis subsp. subtilis str. 168, Abasy Atlas

Enriched processes: polysaccharide biosynthetic process (GO:0000271, q = 2.8e-20)
Method: natural decomposition of the regulatory network into locally independent modules

Genes:
- epsC: polysaccharide biosynthesis protein EpsC
- epsD: glycosyltransferase EpsD
- epsE: glycosyltransferase EpsE
- epsF: glycosyltransferase EpsF
- epsG: transmembrane protein EpsG
- epsH: glycosyltransferase EpsH
- epsI: pyruvyl transferase EpsI
- epsJ: glycosyltransferase EpsJ
- epsK: membrane protein EpsK
- epsL: sugar transferase EpsL
- epsM: acetyltransferase EpsM
- epsN: pyridoxal phosphate-dependent aminotransferase EpsN
- epsO: pyruvyl transferase EpsO
- opuAA: glycine/betaine ABC transporter ATP-binding protein
- opuAB: glycine betaine transport system permease protein OpuAB
- opuAC: glycine betaine-binding protein OpuAC
- ylzA: hypothetical protein
- yveK
- yveL
